Pathway figure: Host Innate Immunity Against Hepatitis Viruses and Viral Immune Evasion
Paper: Host Innate Immunity Against Hepatitis Viruses and Viral Immune Evasion. Chonghui Xu, et al. Front Microbiol. 2021;12:740464. PMC8598044, F2
Possible Homo sapiens genes, matched automatically to the figure's text: PTEN, MAVS, IRF3, TLR9, TBK1, STAT1, STAT2

Caption: Hepatitis B virus suppression of type I interferon (IFN) response (green arrows indicate the related signaling pathways and T-arrows in red indicate blocking the targets). HBsAg inhibits TLR9 and mediates the ubiquitination of NEMO to suppress the NF-kB pathway. HBeAg can inhibit phosphorylation of NF-kB. HBV polymerase can block the nuclear translocation of activator of transcription 1 (STAT1). HBV polymerase is able to disrupt the interaction between TBK1/IKKε and DEAD box protein 3 (DDX3) to play a novel role in HBV counteraction of IFN-β production. HBx interacts with MAVS to act as a suppressor of virus-triggered induction of type I IFNs. HBV infection can also reduce PTEN protein expression to inhibit IFN signaling pathway.
